A compound

[Properties]
  Formula: C22H44O2
  Exact mass: 340.3341
  Mol weight: 340.58

[Reactions]
  Docosanoyl-CoA + H2O <=> CoA + this compound (R08184, EC 3.1.2.-)
  this compound + NADPH + Oxygen + H+ <=> 22-Hydroxydocosanoate + NADP+ + H2O (R09454, EC 1.14.-.-)

[Pathways]
  Cutin, suberine and wax biosynthesis (map00073)
  Biosynthesis of unsaturated fatty acids (map01040)

[Classification]
  Compounds with biological roles > Lipids > Fatty acids > Saturated fatty acids
  Lipids > FA  Fatty acyls > FA01 Fatty Acids and Conjugates > FA0101 Straight chain fatty acids
  Phytochemical compounds > Fatty acids related compounds > Fatty acids > Saturated fatty acids

The compound described above: Docosanoic acid
KEGG compound C08281
Also called: Docosanoate; Behenic acid

[Cross-references]
  CAS: 112-85-6
  PubChem: 10479
  ChEBI: 23858 28941
  LIPIDMAPS: LMFA01010022
  KNApSAcK: C00001211
  PDB-CCD: EO3[PDBj]
  NIKKAJI: J2.461I
